# CDS1 (Phosphatidate cytidylyltransferase, P38221), Saccharomyces cerevisiae S288c

Lipid metabolism enzyme curated in SwissLipids (SLP:000000050). Curated reactions: 1.

- CTP + H+ + 1,2-diacyl-sn-glycero-3-phosphate => diphosphate + a CDP-diacylglycerol [RHEA:16230]